An enzyme

Reaction
- ATP + oxalate + CoA = AMP + diphosphate + oxalyl-CoA

Reactions in KEGG
- ATP + Oxalate + CoA <=> AMP + Diphosphate + Oxalyl-CoA (R01558)

Substrates
- ATP; oxalate; CoA

Products
- AMP; diphosphate; oxalyl-CoA

Pathways
- Glyoxylate and dicarboxylate metabolism (map00630)
- Metabolic pathways (map01100)

Name of this enzyme: oxalate---CoA ligase
EC 6.2.1.8
Class: Ligases > Forming carbon-sulfur bonds > Acid-thiol ligases
Systematic name: oxalate:CoA ligase (AMP-forming)
Also called: oxalyl-CoA synthetase; oxalyl coenzyme A synthetase

Orthologs
- oxalate---CoA ligase (AAE3, K22133): budding yeast PCS60; Arabidopsis AAE3

History
- EC 6.2.1.8 created 1972

References
- Giovanelli J. Oxalyl-coenzyme A synthetase from pea seeds. Biochim Biophys Acta 118:124-43 (1966) PMID:4288975
